Text mining of the figure suggests these Homo sapiens genes: HGF, GGA3, PI3, NDUFA13

Caption: Strategies of effective targeting of hepatocyte growth factor (HGF)/c-Met signaling for the prevention of hepatocellular carcinoma (HCC). Ligand binding of c-Met triggers multiple signaling pathways, including the conventional PI3K/AKT and MAPK, coupled with the Hic-5-reactive oxygen species (ROS)-c-jun-N-terminal kinase (JNK) cascade. It also induces the c-Met endosomal pathway, including early endosomal and late endosomal, and recycling of the c-Met pathway for c-Met-mediated fluctuant signaling for HCC migration. Altogether, these pathways lead to HCC progression. Conventional blocking of c-Met signaling by a tyrosine kinase inhibitor (TKI) of c-Met or by agonists of PI3K/AKT and MAPK may cause resistance or side effects (shown as dotted arrows in purple), whereas blocking of the Hic-5-ROS-JNK cascade is proposed to be more promising (shown as solid arrows in orange-red). In addition, the inhibition of the endosomal regulators PKCε and GGA3 (shown as solid arrows in orange-red) may perturb the c-Met fluctuant signaling for cell migration. On the other hand, using herbal drugs against c-Met-dependent signaling (shown as solid arrows in orange-red) is proposed to be more effective and safer.
Paper: The Therapeutic Targeting of HGF/c-Met Signaling in Hepatocellular Carcinoma: Alternative Approaches. Chi-Tan Hu, et al. Cancers (Basel). 2017 Jun;9(6):58. PMC5483877, F1
Pathway figure: Strategies of effective targeting of hepatocyte growth factor (HGF)/c-Met signaling for the prevention of hepatocellular carcinoma (HCC)
